EC 2.4.1.B79: triptophenolide beta-glucosyltransferase (BRENDA)
Synonyms: UGT1

Ma, B.; Liu, X.; Lu, Y.; Ma, X.; Wu, X.; Wang, X.; Jia, M.; Su, P.; Tong, Y.; Guan, H.; Jiang, Z.; Gao, J.; Huang, L.; Gao, W. A specific UDP-glucosyltransferase catalyzes the formation of triptophenolide glucoside from Tripterygium wilfordii Hook. f. (2019), Phytochemistry, 166, 112062 .
Organisms: Tripterygium wilfordii
Substrates and products: UDP-beta-D-glucose + 4-methylumbelliferone -> UDP + 4-methylumbelliferyl-beta-D-glucopyranoside; UDP-beta-D-glucose + liquiritigenin -> UDP + neoliquiritin; UDP-beta-D-glucose + phloretin -> UDP + phlorizin; UDP-beta-D-glucose + pinocembrin -> UDP + pinocembrin 7-O-beta-D-glucopyranoside; UDP-beta-D-glucose + rhapontigenin -> UDP + rhapontin; UDP-beta-D-glucose + triptophenolide -> UDP + triptophenolide 14-O-beta-D-glucopyranoside
Metals and ions: divalent cations are not required nor improve the activity
KM: 0.0127 mM for triptophenolide (pH 7.5, 30°C)
kcat: 0.07 s-1 for triptophenolide (pH 7.5, 30°C)
Variants: site-directed mutagenesis of residues His30, Asp132, Phe134, Thr154, Ala370, Leu376, Gly382, His387, Glu395 and Gln412, none of the 11 mutants can catalyze the glycosylation of triptophenolide
pH optimum: 8
Temperature optimum: 40 °C
Crystal structure: molecular docking of substrates. Residue H30 exhibits a hydrogen bond interaction with triptophenolide. Residues W369, A370, Q372, N391, S392, E395, and W396 interact with uridine diphosphate glucose and exhibit hydrogen bond interactions with uridine diphosphate glucose
Application: medicine (product triptophenolide 14-O-beta-D-glucopyranoside exhibits significant inhibitory effects on U87-MG, U251, C6, MCF-7, HeLa, K562, and RBL-2H3 cells)
Names used: UGT1